Stk11 (serine/threonine kinase 11)
Mus musculus, PhosphoSitePlus regulatory sites

Protein type: Autophagy; EC 2.7.11.1; KINASE; Kinase, protein; Protein kinase, CAMK; Protein kinase, Ser/Thr (non-receptor); Tumor suppressor
UniProt: Q9WTK7

Modified sites with a known effect (6):
- Y36 phosphorylation: IDSTEVIyQPRRKRA | function: molecular association, regulation; intracellular localization | process: cell differentiation, induced; signaling pathway regulation | protein binding: PLCG1 (induced); LAT (induced) | note: TCR signaling, recruitment of PLCG1 to the LAT signalosome | PMID 21487392
- Y261 phosphorylation: PFEGDNIyKLFENIG | domain Pkinase | function: molecular association, regulation; intracellular localization; phosphorylation | process: cell differentiation, induced; signaling pathway regulation | protein binding: PLCG1 (induced); LAT (induced); Fyn (induced) | note: TCR signaling, recruitment of PLCG1 to the LAT signalosome; mutation of this site increses AMPK phosphorylation; LKB1 cytosolic localization, induced AMPK phosphorylation | PMID 20142099; 21487392; 24586906
- T336 phosphorylation: KDRWRSMtVVPYLED | function: activity, inhibited | process: cell growth, altered | PMID 11853558
- Y365 phosphorylation: DIEDGIIyTQDFTVP | function: molecular association, regulation; intracellular localization; phosphorylation | process: cell differentiation, induced; signaling pathway regulation | protein binding: PLCG1 (induced); LAT (induced); Fyn (induced) | note: TCR signaling, recruitment of PLCG1 to the LAT signalosome; mutation of this site increses AMPK phosphorylation; LKB1 cytosolic localization, induced AMPK phosphorylation | PMID 20142099; 21487392; 24586906
- T366 phosphorylation: IEDGIIYtQDFTVPG | function: protein degradation | process: apoptosis, inhibited; DNA repair, altered | note: improved survival of LKB1-deficient H2030 NSCLC cells to combined  AZD1775  +  cisplatin  treatment | PMID 25329316; 28652249
- S431 phosphorylation: SNKIRRLsACKQQ__ | function: intracellular localization; phosphorylation; enzymatic activity, induced | process: carcinogenesis, inhibited; autophagy, induced; cell differentiation, induced; apoptosis, inhibited; cytoskeletal reorganization; cell growth, altered | protein binding: BRSK1 (induced); AMPKA1 (induced); Tau (induced) | PMID 11297520; 17482548; 17482549; 31930700; 34006524
